Organism: Homo sapiens

Function:
High affinity carnitine transporter; the uptake is partially sodium-ion dependent. Thought to mediate the L-carnitine secretion mechanism from testis epididymal epithelium into the lumen which is involved in the maturation of spermatozoa. Also transports organic cations such as tetraethylammonium (TEA) and doxorubicin. The uptake of TEA is inhibited by various organic cations. The uptake of doxorubicin is sodium-independent

Transport:
Doxorubicin: Extracellular Space => Cytoplasm; transporter in Cell Membrane

Enzyme or complex: Solute carrier family 22 member 16 (SLC22A16, UniProt Q86VW1)